Propanoate metabolism in an organism that the file does not name
Subsystem of OptFlux repository model iVW583, a genome-scale metabolic model of an organism that the file does not name. It holds 67 reactions and 34 genes.

1. methylmalonate-semialdehyde dehydrogenase (acylating), EC 1.2.1.27
   COA + MMALONATESAL + NAD -> CO2 + NADH + PROPIONYLCOA  (cytoplasm)
   Genes: Contig1562.orf2

2. 2-methylcitrate synthase, EC 2.3.3.5
   OA + PROPIONYLCOA <-> COA + HCIT3  (cytoplasm)
   Genes: Contig1858.orf9

3. 2-methylcitrate synthase, EC 2.3.3.5
   OA + PROPIONYLCOA <-> COA + HCIT3  (cytoplasm)
   Genes: Contig2100.orf11

4. propionyl-CoA carboxylase, EC 6.4.1.3
   ATP + CO2 + PROPIONYLCOA -> ADP + PI + SMMALONYLCOA  (cytoplasm)
   Genes: Contig1283.orf1

5. propionyl-CoA carboxylase, EC 6.4.1.3
   ATP + CO2 + PROPIONYLCOA -> ADP + PI + SMMALONYLCOA  (cytoplasm)
   Genes: Contig1315.orf1

6. propionyl-CoA carboxylase, EC 6.4.1.3
   ATP + CO2 + PROPIONYLCOA -> ADP + PI + SMMALONYLCOA  (cytoplasm)
   Genes: Contig1885.orf6

7. propionyl-CoA carboxylase, EC 6.4.1.3
   ATP + CO2 + PROPIONYLCOA -> ADP + PI + SMMALONYLCOA  (cytoplasm)
   Genes: Contig1932.orf2

8. propionyl-CoA carboxylase, EC 6.4.1.3
   ATP + CO2 + PROPIONYLCOA -> ADP + PI + SMMALONYLCOA  (cytoplasm)
   Genes: Contig2103.orf9

9. methylmalonate-semialdehyde dehydrogenase (acylating), EC 1.2.1.27
   COA + MMALONATESAL + NAD -> CO2 + NADH + PROPIONYLCOA  (cytoplasm)
   Genes: Contig1737.orf2

10. methylmalonate-semialdehyde dehydrogenase (acylating), EC 1.2.1.27
   COA + MMALONATESAL + NAD -> CO2 + NADH + PROPIONYLCOA  (cytoplasm)
   Genes: Contig1569.orf2

11. methylmalonate-semialdehyde dehydrogenase (acylating), EC 1.2.1.27
   COA + MMALONATESAL + NAD -> CO2 + NADH + PROPIONYLCOA  (cytoplasm)
   Genes: Contig2064.orf6

12. 4-aminobutyrate transaminase, EC 2.6.1.19
   AKG + bALA <-> GLU + MALONATES  (cytoplasm)
   Genes: Contig1888.orf2

13. 4-aminobutyrate transaminase, EC 2.6.1.19
   AKG + bALA <-> GLU + MALONATES  (cytoplasm)
   Genes: Contig1784.orf2

14. acetate kinase, EC 2.7.2.1
   ATP + PROPANOATE -> ADP + PROPIONYLP  (cytoplasm)
   Genes: Contig1635.orf2

15. 1-aminocyclopropane-1-carboxylate deaminase, EC 3.5.99.7
   ACPROPANEC <-> NH3 + OBUT  (cytoplasm)
   Genes: Contig1631.orf6

16. 1-aminocyclopropane-1-carboxylate deaminase, EC 3.5.99.7
   ACPROPANEC <-> NH3 + OBUT  (cytoplasm)
   Genes: Contig1923.orf7

17. Acetoacetate decarboxylase, EC 4.1.1.4
   ACTAC <-> ACETONE + CO2  (cytoplasm)
   Genes: Contig1568.orf1

18. octanoyl-CoA synthesis (lumped reaction), EC 4.2.1.17
   AACCOA + 2 ACCOA + 6 NADH <-> C080COA + 2 COA + 6 NAD  (cytoplasm)
   Genes: Contig657.orf1

19. octanoyl-CoA synthesis (lumped reaction), EC 4.2.1.17
   AACCOA + 2 ACCOA + 6 NADH <-> C080COA + 2 COA + 6 NAD  (cytoplasm)
   Genes: Contig968.orf1

20. octanoyl-CoA synthesis (lumped reaction), EC 4.2.1.17
   AACCOA + 2 ACCOA + 6 NADH <-> C080COA + 2 COA + 6 NAD  (cytoplasm)
   Genes: Contig1382.orf3

21. octanoyl-CoA synthesis (lumped reaction), EC 4.2.1.17
   AACCOA + 2 ACCOA + 6 NADH <-> C080COA + 2 COA + 6 NAD  (cytoplasm)
   Genes: Contig1629.orf2

22. octanoyl-CoA synthesis (lumped reaction), EC 4.2.1.17
   AACCOA + 2 ACCOA + 6 NADH <-> C080COA + 2 COA + 6 NAD  (cytoplasm)
   Genes: Contig1677.orf2

23. octanoyl-CoA synthesis (lumped reaction), EC 4.2.1.17
   AACCOA + 2 ACCOA + 6 NADH <-> C080COA + 2 COA + 6 NAD  (cytoplasm)
   Genes: Contig1678.orf3

24. octanoyl-CoA synthesis (lumped reaction), EC 4.2.1.17
   AACCOA + 2 ACCOA + 6 NADH <-> C080COA + 2 COA + 6 NAD  (cytoplasm)
   Genes: Contig1788.orf3

25. octanoyl-CoA synthesis (lumped reaction), EC 4.2.1.17
   AACCOA + 2 ACCOA + 6 NADH <-> C080COA + 2 COA + 6 NAD  (cytoplasm)
   Genes: Contig1939.orf7

26. octanoyl-CoA synthesis (lumped reaction), EC 4.2.1.17
   AACCOA + 2 ACCOA + 6 NADH <-> C080COA + 2 COA + 6 NAD  (cytoplasm)
   Genes: Contig2028.orf5

27. octanoyl-CoA synthesis (lumped reaction), EC 4.2.1.17
   AACCOA + 2 ACCOA + 6 NADH <-> C080COA + 2 COA + 6 NAD  (cytoplasm)
   Genes: Contig2128.orf25

28. octanoyl-CoA synthesis (lumped reaction), EC 4.2.1.17
   AACCOA + 2 ACCOA + 6 NADH <-> C080COA + 2 COA + 6 NAD  (cytoplasm)
   Genes: Contig1903.orf9

29. butanoyl-CoA synthesis (lumped reaction), EC 4.2.1.17
   AACCOA + 2 NADH <-> C040COA + 2 NAD  (cytoplasm)
   Genes: Contig657.orf1

30. butanoyl-CoA synthesis (lumped reaction), EC 4.2.1.17
   AACCOA + 2 NADH <-> C040COA + 2 NAD  (cytoplasm)
   Genes: Contig968.orf1

31. butanoyl-CoA synthesis (lumped reaction), EC 4.2.1.17
   AACCOA + 2 NADH <-> C040COA + 2 NAD  (cytoplasm)
   Genes: Contig1382.orf3

32. butanoyl-CoA synthesis (lumped reaction), EC 4.2.1.17
   AACCOA + 2 NADH <-> C040COA + 2 NAD  (cytoplasm)
   Genes: Contig1629.orf2

33. butanoyl-CoA synthesis (lumped reaction), EC 4.2.1.17
   AACCOA + 2 NADH <-> C040COA + 2 NAD  (cytoplasm)
   Genes: Contig1677.orf2

34. butanoyl-CoA synthesis (lumped reaction), EC 4.2.1.17
   AACCOA + 2 NADH <-> C040COA + 2 NAD  (cytoplasm)
   Genes: Contig1678.orf3

35. butanoyl-CoA synthesis (lumped reaction), EC 4.2.1.17
   AACCOA + 2 NADH <-> C040COA + 2 NAD  (cytoplasm)
   Genes: Contig1788.orf3

36. butanoyl-CoA synthesis (lumped reaction), EC 4.2.1.17
   AACCOA + 2 NADH <-> C040COA + 2 NAD  (cytoplasm)
   Genes: Contig1939.orf7

37. butanoyl-CoA synthesis (lumped reaction), EC 4.2.1.17
   AACCOA + 2 NADH <-> C040COA + 2 NAD  (cytoplasm)
   Genes: Contig2028.orf5

38. butanoyl-CoA synthesis (lumped reaction), EC 4.2.1.17
   AACCOA + 2 NADH <-> C040COA + 2 NAD  (cytoplasm)
   Genes: Contig2128.orf25

39. butanoyl-CoA synthesis (lumped reaction), EC 4.2.1.17
   AACCOA + 2 NADH <-> C040COA + 2 NAD  (cytoplasm)
   Genes: Contig1903.orf9

40. hexanoyl-CoA synthesis (lumped reaction), EC 4.2.1.17
   AACCOA + ACCOA + 4 NADH <-> C060COA + COA + 4 NAD  (cytoplasm)
   Genes: Contig657.orf1

41. hexanoyl-CoA synthesis (lumped reaction), EC 4.2.1.17
   AACCOA + ACCOA + 4 NADH <-> C060COA + COA + 4 NAD  (cytoplasm)
   Genes: Contig968.orf1

42. hexanoyl-CoA synthesis (lumped reaction), EC 4.2.1.17
   AACCOA + ACCOA + 4 NADH <-> C060COA + COA + 4 NAD  (cytoplasm)
   Genes: Contig1382.orf3

43. hexanoyl-CoA synthesis (lumped reaction), EC 4.2.1.17
   AACCOA + ACCOA + 4 NADH <-> C060COA + COA + 4 NAD  (cytoplasm)
   Genes: Contig1629.orf2

44. hexanoyl-CoA synthesis (lumped reaction), EC 4.2.1.17
   AACCOA + ACCOA + 4 NADH <-> C060COA + COA + 4 NAD  (cytoplasm)
   Genes: Contig1677.orf2

45. hexanoyl-CoA synthesis (lumped reaction), EC 4.2.1.17
   AACCOA + ACCOA + 4 NADH <-> C060COA + COA + 4 NAD  (cytoplasm)
   Genes: Contig1678.orf3

46. hexanoyl-CoA synthesis (lumped reaction), EC 4.2.1.17
   AACCOA + ACCOA + 4 NADH <-> C060COA + COA + 4 NAD  (cytoplasm)
   Genes: Contig1788.orf3

47. hexanoyl-CoA synthesis (lumped reaction), EC 4.2.1.17
   AACCOA + ACCOA + 4 NADH <-> C060COA + COA + 4 NAD  (cytoplasm)
   Genes: Contig1939.orf7

48. hexanoyl-CoA synthesis (lumped reaction), EC 4.2.1.17
   AACCOA + ACCOA + 4 NADH <-> C060COA + COA + 4 NAD  (cytoplasm)
   Genes: Contig2028.orf5

49. hexanoyl-CoA synthesis (lumped reaction), EC 4.2.1.17
   AACCOA + ACCOA + 4 NADH <-> C060COA + COA + 4 NAD  (cytoplasm)
   Genes: Contig2128.orf25

50. hexanoyl-CoA synthesis (lumped reaction), EC 4.2.1.17
   AACCOA + ACCOA + 4 NADH <-> C060COA + COA + 4 NAD  (cytoplasm)
   Genes: Contig1903.orf9

51. enoyl-CoA hydratase, EC 4.2.1.17
   ACRCOA <-> HPCOA  (cytoplasm)
   Genes: Contig657.orf1

52. enoyl-CoA hydratase, EC 4.2.1.17
   ACRCOA <-> HPCOA  (cytoplasm)
   Genes: Contig968.orf1

53. enoyl-CoA hydratase, EC 4.2.1.17
   ACRCOA <-> HPCOA  (cytoplasm)
   Genes: Contig1382.orf3

54. enoyl-CoA hydratase, EC 4.2.1.17
   ACRCOA <-> HPCOA  (cytoplasm)
   Genes: Contig1629.orf2

55. enoyl-CoA hydratase, EC 4.2.1.17
   ACRCOA <-> HPCOA  (cytoplasm)
   Genes: Contig1677.orf2

56. enoyl-CoA hydratase, EC 4.2.1.17
   ACRCOA <-> HPCOA  (cytoplasm)
   Genes: Contig1678.orf3

57. enoyl-CoA hydratase, EC 4.2.1.17
   ACRCOA <-> HPCOA  (cytoplasm)
   Genes: Contig1788.orf3

58. enoyl-CoA hydratase, EC 4.2.1.17
   ACRCOA <-> HPCOA  (cytoplasm)
   Genes: Contig1939.orf7

59. enoyl-CoA hydratase, EC 4.2.1.17
   ACRCOA <-> HPCOA  (cytoplasm)
   Genes: Contig2028.orf5

60. enoyl-CoA hydratase, EC 4.2.1.17
   ACRCOA <-> HPCOA  (cytoplasm)
   Genes: Contig2128.orf25

61. enoyl-CoA hydratase, EC 4.2.1.17
   ACRCOA <-> HPCOA  (cytoplasm)
   Genes: Contig1903.orf9

62. methylmalonyl-CoA mutase, EC 5.4.99.2
   RMMALONYLCOA <-> SUCCOA  (cytoplasm)
   Genes: Contig1254.orf1

63. methylmalonyl-CoA mutase, EC 5.4.99.2
   RMMALONYLCOA <-> SUCCOA  (cytoplasm)
   Genes: Contig1254.orf2

64. succinate-CoA ligase, EC 6.2.1.5
   ADP + PI + SUCCOA <-> ATP + COA + SUCC  (cytoplasm)
   Genes: Contig1478.orf1

65. succinate-CoA ligase, EC 6.2.1.5
   ADP + PI + SUCCOA <-> ATP + COA + SUCC  (cytoplasm)
   Genes: Contig1643.orf2

66. acetyl-CoA synthetase, EC 6.2.1.1
   ATP + COA + PROPANOATE -> AMP + PPI + PROPIONYLCOA  (cytoplasm)
   Genes: Contig1436.orf2

67. acetyl-CoA synthetase, EC 6.2.1.1
   ATP + COA + PROPANOATE -> AMP + PPI + PROPIONYLCOA  (cytoplasm)
   Genes: Contig2148.orf14

Genes: Contig1562.orf2, Contig1737.orf2, Contig1569.orf2, Contig2064.orf6, Contig1858.orf9, Contig2100.orf11, Contig1888.orf2, Contig1784.orf2, Contig1635.orf2, Contig1631.orf6, Contig1923.orf7, Contig1568.orf1, Contig657.orf1, Contig968.orf1, Contig1382.orf3, Contig1629.orf2, Contig1677.orf2, Contig1678.orf3, Contig1788.orf3, Contig1939.orf7, Contig2028.orf5, Contig2128.orf25, Contig1903.orf9, Contig1254.orf1, Contig1254.orf2, Contig1436.orf2, Contig2148.orf14, Contig1478.orf1, Contig1643.orf2, Contig1283.orf1, Contig1315.orf1, Contig1885.orf6, Contig1932.orf2, Contig2103.orf9